A drug

Properties:
Formula: C26H37N5O2
Exact mass: 451.2947
Mol weight: 451.60

Efficacy:
Antiparkinsonian, Antidyskinetic, Dopamine D2 receptor agonist, Prolactin inhibitor

Diseases:
Hyperprolactinemic

Targets:
DRD2
PRL

Pathways of the targets:
Neuroactive ligand-receptor interaction (hsa04080)
Dopaminergic synapse (hsa04728)
Prolactin signaling pathway (hsa04917)
Parkinson disease (hsa05012)

Networks:
Hormone/cytokine signaling (nt06325)

Metabolism:
Enzyme: CYP3A4

Class:
Neuropsychiatric agent
DG01472  Dopamine agonist
DG01468  Dopamine D2-receptor agonist
DG01964  Ergot alkaloid
DG01967  Antiparkinson agent
Metabolizing enzyme substrate
DG01633  CYP3A/CYP3A4 substrate
DG02913  CYP3A4 substrate

This drug is Cabergoline (JP19/USP/INN).
KEGG drug D00987
Also called: Cabaser (TN); Dostinex (TN)

Classification:
Anatomical Therapeutic Chemical (ATC) classification > G GENITO URINARY SYSTEM AND SEX HORMONES > G02 OTHER GYNECOLOGICALS > G02C OTHER GYNECOLOGICALS > G02CB Prolactine inhibitors > G02CB03 Cabergoline
Anatomical Therapeutic Chemical (ATC) classification > N NERVOUS SYSTEM > N04 ANTI-PARKINSON DRUGS > N04B DOPAMINERGIC AGENTS > N04BC Dopamine agonists > N04BC06 Cabergoline
USP drug classification > Hormonal Agents, Suppressant (Pituitary) > Cabergoline
Therapeutic category of drugs in Japan > 1  Agents affecting nervous system and sensory organs > 11  Agents affecting central nervous system > 116  Antiparkinsonian agents > 1169  Others
Drug groups > Neuropsychiatric agent > DG01472  Dopamine agonist > DG01468  Dopamine D2-receptor agonist
Drug groups > Neuropsychiatric agent > DG01964  Ergot alkaloid
Drug groups > Neuropsychiatric agent > DG01967  Antiparkinson agent
Drug groups > Metabolizing enzyme substrate > DG01633  CYP3A/CYP3A4 substrate > DG02913  CYP3A4 substrate
Drug classes > Neuropsychiatric agent > DG01967  Antiparkinson agent
Target-based classification of drugs > G Protein-coupled receptors > Rhodopsin family > Dopamine > DRD2
Target-based classification of drugs > Signaling molecules and receptors > Cytokines > CSF and other factors > PRL
Drugs listed in the Japanese Pharmacopoeia > Chemicals
Drug metabolizing enzymes and transporters [br08309.html] > Drug metabolizing enzymes

Comment:
Ergot alkaloid derivative
Same as: C08187
Therapeutic category: 1169
ATC code: G02CB03 N04BC06
Product: D00987<JP/US>

Cross-references:
CAS: 81409-90-7
PubChem: 7848050
ChEBI: 3286
LigandBox: D00987
J-GLOBAL: J134.029H
